Decreased spermatogenesis leads to decreased, Fertility
Key event relationship 2161, AOP-Wiki
Upstream event: Decreased spermatogenesis
Downstream event: decreased, Fertility

Part of:
- Inhibition of 11β-hydroxylase leading to decresed population trajectory (AOP 349)
- Deposition of ionizing energy leads to population decline via impaired meiosis (AOP 396)